Ectoine biosynthesis: steps and enzymes across species

Class: Amine and polyamine biosynthesis. Curated in 50 organisms.

Members:
- Aspartate kinase Ask_Ect (EC 2.7.2.4), 1 protein: L-aspartate + ATP = 4-phospho-L-aspartate + ADP

Sub-pathway: L-ectoine from L-aspartate 4-semialdehyde
Step 1 of 3:
- Diaminobutyrate--2-oxoglutarate transaminase (EC 2.6.1.76), 17 proteins: L-2,4-diaminobutanoate + 2-oxoglutarate = L-aspartate 4-semialdehyde + L-glutamate
Step 2 of 3:
- L-2,4-diaminobutyric acid acetyltransferase (EC 2.3.1.178), 18 proteins: L-2,4-diaminobutanoate + acetyl-CoA = (2S)-4-acetamido-2-aminobutanoate + CoA + H(+)
Step 3 of 3:
- L-ectoine synthase (EC 4.2.1.108), 48 proteins: (2S)-4-acetamido-2-aminobutanoate = L-ectoine + H2O
